Heart development
Organism: Mus musculus. WikiPathways WP2067.
Classified as: regulatory pathway; heart disease; vascular associated smooth muscle cell; smooth muscle cell neural crest derived

This pathway has been largely adapted from an article by Deepak Srivastava, Cell. 2006 Sep 22;126(6):1037-48. In this pathway are known transcription factors, miRNAs and regulatory proteins that impact the regional specificity of the human heart. Activating signals are indicated by arrows while inhibitory signals are indicated by T-bars. Special thanks to Kim Cordes for her assistance in revising this pathway, based on recent heart development research.

How the pathway is wired (the order is not curated; it follows the arrows of the diagram):
1. Nkx2-5 -- Tbx1 (Tbx10)
2. Nkx2-5 inhibits Smad1 (PMID 17350578)
3. Nkx2-5 leads to (Nkx2-5, Srf)
4. Tbx1 (Tbx10) leads to Fgf8
5. Tbx1 (Tbx10) leads to Foxa2
6. Tbx1 (Tbx10) leads to Pitx2
7. Tbx1 (Tbx10) leads to Fgf10
8. Tbx1 (Tbx10) inhibits Smad1 (PMID 19557177)
9. Foxa2 leads to Tbx1 (Tbx10)
10. Smad1 leads to Smad4 (PMID 19557177)
11. (Nkx2-5, Srf) leads to (miR145 (Mir145a), miR143)
12. Shh leads to Foxc1
13. Shh leads to Foxc2
14. Foxc1 leads to Tbx1 (Tbx10)
15. Foxc2 leads to Tbx1 (Tbx10)
16. Fibroblast -- Mef2c
17. (Gata4, Gata6) -- Tbx5
18. (Gata4, Gata6) -- Nkx2-5
19. Nkx2-5 -- Tbx5
20. Bmp2 leads to Tbx2
21. Bmp2 leads to (Bmpr2, Bmpr1A) (PMID 17350578)
22. (Bmpr2, Bmpr1A) leads to Smad1
23. Bmp4 leads to (Bmpr2, Bmpr1A)
24. Ptpn11 inhibits (Nfatc4, Nfatc1, Nfatc2, Nfatc3)
25. (Nfatc4, Nfatc1, Nfatc2, Nfatc3) inhibits (Vegfc, Vegfa, Vegfb)
26. Notch1 inhibits Ctnnb1 (PMID 19620969)
27. Ctnnb1 inhibits Isl1 (PMID 19620969)
28. Ctnnb1 leads to Bhlhe40 (PMID 19620969)
29. Isl1 leads to Mef2c
30. Mef2c leads to Smyd1
31. Smyd1 leads to Hand2
32. Bhlhe40 inhibits Smyd1
33. Gata4 leads to Erbb3 (PMID 16914500)
34. Erbb3 leads to Mapk1 (PMID 16914500)
35. Nkx2-5 -- Foxh1
36. Foxh1 leads to Mef2c
37. Tbx20 inhibits Tbx2
38. Tbx2 inhibits Nkx2-5
39. Nkx2-5 leads to Bmp10
40. Nkx2-5 leads to Irx4
41. Nkx2-5 leads to Hand1
42. Tbx20 leads to Mef2c
43. Notch1 leads to Hey1
44. Notch1 leads to Hey2
45. Hey1 inhibits Gata4
46. Gata4 leads to Mef2c
47. Gata4 leads to Hand2
48. Hey2 -- Gata4
49. Srf leads to miR1-1 (Mir1a-1)
50. miR1-1 (Mir1a-1) inhibits Hand2

Also drawn, without a connecting line: (Tbx5, Mef2c)

Members (47): Hey2, Vegfc, Mapk1, Smad1, Fgf8, Foxh1, Gata4, Ctnnb1, Nkx2-5, Erbb3, Irx4, Ptpn11, Tbx5, Notch1, Bmpr2, Tbx20, Bhlhe40, Mef2c, Smyd1, Bmp2, Foxc1, Bmp10, Mir145a, Foxc2, Hey1, Mir1a-1, Nfatc4, Isl1, Mir143, Nfatc1, Tbx2, Vegfa, Bmpr1a, Shh, Vegfb, Fgf10, Gata6, Srf, Smad4, Hand2, Nfatc2, Tbx10, Foxa2, Bmp4, Pitx2, Nfatc3, Hand1

Diagram labels: Day 28; Cardiac Reprogramming Factors; First Heart Field; Second Heart Field; Cardiac Neural Crest; Sternal Genes; Combination of First and Second; Heart Fields (Heart Valves)
Notes on components:
- Bhlhe40: In other species, this is BHLHB2
References:
- Srivastava D (2006) Making or breaking the heart: from lineage determination to morphogenesis. Cell. PMID 16990131
- Fulcoli FG et al. (2009) Tbx1 regulates the BMP-Smad1 pathway in a transcription independent manner. PLoS One. PMID 19557177
- Cordes KR et al. (2009) miR-145 and miR-143 regulate smooth muscle cell fate and plasticity. Nature. PMID 19578358
- Rivera-Feliciano J et al. (2006) Development of heart valves requires Gata4 expression in endothelial-derived cells. Development. PMID 16914500
- Danesh SM et al. (2009) BMP and BMP receptor expression during murine organogenesis. Gene Expr Patterns. PMID 19393343
- Ieda M et al. (2010) Direct reprogramming of fibroblasts into functional cardiomyocytes by defined factors. Cell. PMID 20691899
- Kwon C et al. (2009) A regulatory pathway involving Notch1/beta-catenin/Isl1 determines cardiac progenitor cell fate. Nat Cell Biol. PMID 19620969
- Prall OW et al. (2007) An Nkx2-5/Bmp2/Smad1 negative feedback loop controls heart progenitor specification and proliferation. Cell. PMID 17350578